# 4-Guanidino-1-butanol
KEGG compound C17146

[Properties]
- Formula: C5H13N3O
- Exact mass: 131.1059
- Mol weight: 131.18

[Cross-references]
- PubChem: 96023598
- ChEBI: 80947
- NIKKAJI: J927.467G
